Murein Recycling in Acetobacter pomorum
Subsystem of Ankrah2021 - Genome scale metabolic model of Drosophila gut microbe Acetobacter pomorum (BioModels MODEL2002040003), a genome-scale metabolic model of Acetobacter pomorum. It holds 3 reactions and 2 genes.

- N-Acetyl-D-glucosamine(anhydrous)N-Acetylmuramyl-tripeptide + H2O → L-alanine-D-glutamate-meso-2,6-diaminoheptanedioate + N-Acetyl-D-glucosamine(anhydrous)N-Acetylmuramic acid in the periplasm. N-Acetyl-D-glucosamine(anhydrous)N-Acetylmuramyl-tripeptide amidase (periplasm) (EC 3.5.1.28), encoded by ApDm4_1021.
- N-Acetyl-D-glucosamine(anhydrous)N-Acetylmuramyl-tetrapeptide + H2O → L-alanine-D-glutamate-meso-2,6-diaminoheptanedioate-D-alanine + N-Acetyl-D-glucosamine(anhydrous)N-Acetylmuramic acid in the periplasm. N-Acetyl-D-glucosamine(anhydrous)N-Acetylmuramyl-tetrapeptide amidase (periplasm) (EC 3.5.1.28), encoded by ApDm4_1021.
- 1,6-anhydrous-N-Acetylmuramate + ATP + H2O → N-acetylmuramate 6-phosphate + ADP + H+ in the cytoplasm. 1,6-anhydrous-N-Acetylmuramate kinase (EC 2.7.1.-), encoded by ApDm4_2123.

Genes: ApDm4_1021, ApDm4_2123